Regulator: SAP30
Species: Saccharomyces cerevisiae S288C
Database: Saccharomyces Genome Database
Regulator gene: YMR263W, Sap30p

Activated targets (2):
- CTT1 (YGR088W), catalase T: Northern assay, cellular response to heat
- ALD3 (YMR169C), aldehyde dehydrogenase (NAD(+)) ALD3: Northern assay, cellular response to heat
